Causal activity model. Organism: Homo sapiens.

1. signaling adaptor activity, enabled by WWC2 [direct assay: PMID 35429439]
   input: SAV1 [PMID 35429439]; LATS2 [PMID 35429439]
   occurs in: cytoplasm [PMID 35429439]
   part of: hippo signaling [PMID 35429439]
   provides input for step 3 (STK3 protein serine/threonine kinase activity) [direct assay: PMID 35429439]

2. protein serine/threonine kinase activator activity, enabled by SAV1 [direct assay: PMID 35429439]
   input: STK3 [PMID 35429439]
   occurs in: cytoplasm [PMID 35429439]
   part of: hippo signaling [PMID 35429439]
   directly positively regulates (+) step 3 (STK3 protein serine/threonine kinase activity) [direct assay: PMID 35429439]

3. protein serine/threonine kinase activity, enabled by STK3 [direct assay: PMID 15688006]
   input: LATS2 [PMID 35429439]
   occurs in: cytoplasm [PMID 35429439]
   part of: hippo signaling (part of negative regulation of cell growth involved in contact inhibition) [PMID 15688006]
   directly positively regulates (+) step 5 (LATS2 protein serine/threonine kinase activity) [direct assay: PMID 15688006]

4. signaling adaptor activity, enabled by NF2 [direct assay: PMID 17974916]
   input: LATS2 [PMID 17974916]
   occurs in: cytoplasm [PMID 17974916]
   part of: hippo signaling [PMID 17974916]
   directly positively regulates (+) step 5 (LATS2 protein serine/threonine kinase activity) [direct assay: PMID 17974916]

5. protein serine/threonine kinase activity, enabled by LATS2 [direct assay: PMID 17974916]
   input: YAP1 [PMID 17974916]
   occurs in: cytoplasm [PMID 17974916]
   part of: hippo signaling (part of negative regulation of cell growth involved in contact inhibition) [PMID 17974916]
   provides input for step 6 (YWHAB protein sequestering activity) [direct assay: PMID 17974916]

6. protein sequestering activity, enabled by YWHAB [direct assay: PMID 17974916]
   input: YAP1 [PMID 17974916]
   occurs in: cytoplasm [PMID 17974916]
   part of: negative regulation of protein import into nucleus [PMID 17974916]
   directly negatively regulates (-) step 7 (YAP1 transcription coregulator activity) [direct assay: PMID 17974916]

7. transcription coregulator activity, enabled by YAP1 [direct assay: PMID 17974916]
   input: TEAD4 [PMID 17974916]
   occurs in: nucleus [PMID 35429439]
   part of: hippo signaling (part of positive regulation of cell growth) [PMID 17974916]

Gene products: LATS2, NF2, SAV1, STK3, TEAD4, WWC2, YAP1, YWHAB

Model: Cell contact inhibition by Hippo signaling (Human).